Candidate Drosophila melanogaster genes, from OCR of the figure and alias matching: foxo, Rel, Stat92E, Dsp1, On

Caption: JNK signaling delays aging in Drosophila fat body. IIS inhibits FOXO function. The transcription factor Relish (Rel) of the IMD pathway can be activated in old fat body cells to activate the expression of downstream target antimicrobial peptide (AMP) genes. Elevated expression of AMP can induce apoptosis, elicit depolarization of mitochondria and significantly shorten lifespan. JNK signaling blocks the effects of IIS, enabling expression of FOXO target genes. JNK activates the transcription factor AP-1, which forms a repressosome complex in the nucleus together with Stat92E and Dsp1. This complex competitively blocks Rel binding to immune effector gene promoters and recruits ambient histone deacetylase to inhibit AMP gene transcription.
Paper: JNK Signaling in Drosophila Aging and Longevity. Tian Gan, et al. Int J Mol Sci. 2021 Sep;22(17):9649. PMC8431792, F4
Pathway figure: JNK Signaling in Drosophila Aging and Longevity
